# hsa-miR-6132

Organism: Mus musculus
Source: miRTarBase
Content: experimentally tested microRNA to target interactions; genes are those of the organism named

Weak evidence from HITS-CLIP聽, PMID 24038734 (2):
Tecpr2, Hmox1
